Candidate Homo sapiens genes, from OCR of the figure and alias matching: TLR4, TLR3, MYD88, CXCR4, NDUFA13

Caption: Proposed model of gene expression up regulation of TLR signaling and CXCR4/7 in human liver MDB formation. Alcoholic hepatitis (AH) and non-alcoholic steatohepatitis (NASH) transcript up regulation of TLR signaling activation and CXCR4/7 are presented.
Paper: TLR3/4 Signaling is Mediated via the NFκB-CXCR4/7 Pathway in Human Alcoholic Hepatitis and Non Alcoholic Steatohepatitis Which Formed Mallory-Denk Bodies. Hui Liu, et al. Exp Mol Pathol. ;97(2):234-240. PMC4177360, Figure 5
Pathway figure: TLR signaling and CXCR4/7 in human liver MDB formation
